Organism: Brevibacillus brevis (strain 47 / JCM 6285 / NBRC 100599)

Sub-pathway: L-valine from pyruvate
Step 2 of 4: Ketol-acid reductoisomerase (NADP(+)), gene ilvC (BBR47_16200), UniProt C0Z9C7, EC 1.1.1.86
  (2R)-2,3-dihydroxy-3-methylbutanoate + NADP(+) = (2S)-2-acetolactate + NADPH + H(+) [RHEA:22068]
  (2R,3R)-2,3-dihydroxy-3-methylpentanoate + NADP(+) = (S)-2-ethyl-2-hydroxy-3-oxobutanoate + NADPH + H(+) [RHEA:13493]
  Cofactors: Mg(2+)
  Function: Involved in the biosynthesis of branched-chain amino acids (BCAA). Catalyzes an alkyl-migration followed by a ketol-acid reduction of (S)-2-acetolactate (S2AL) to yield (R)-2,3-dihydroxy-isovalerate. In the isomerase reaction, S2AL is rearranged via a Mg-dependent methyl migration to produce 3-hydroxy-3-methyl-2-ketobutyrate (HMKB). In the reductase reaction, this 2-ketoacid undergoes a metal-dependent reduction by NADPH to yield (R)-2,3-dihydroxy-isovalerate.
  Evidence for the pathway: by sequence model

Pathway: L-valine biosynthesis (amino-acid biosynthesis) in Brevibacillus brevis (strain 47 / JCM 6285 / NBRC 100599).
